An enzyme class
Reactions measured:
- Sucrose + Levan <-> Glucose + Levan
- D-Glucose + Levan <-> Sucrose + Levan
- H2O + Sucrose <-> D-Glucose + D-Fructose
- H2O + Sucrose <-> alpha-D-Glucose + beta-D-Fructose

EC 2.4.1.10, levansucrase (SABIO-RK enzyme)
Other names: sucrose:[6)-beta-D-fructofuranosyl-(2->]n alpha-D-glucopyranoside 6-beta-D-fructosyltransferase; sucrose 6-fructosyltransferase; beta-2,6-fructosyltransferase; beta-2,6-fructan:D-glucose 1-fructosyltransferase; sucrose:2,6-beta-D-fructan 6-beta-D-fructosyltransferase; sucrose:(2->6)-beta-D-fructan 6-beta-D-fructosyltransferase
Class: Transferases > Glycosyltransferases > Hexosyltransferases